Curated chemical-gene interactions, Comparative Toxicogenomics Database
Organism: Homo sapiens

The compound results in increased activity of protein:
- CASP3 (PMID 18451318)

Compound: arsenic triiodide (MeSH C530601)
